Ammonia solution, strong (NF)
KEGG drug D02916
Also called: Ammonia

[Properties]
- Formula: NH3
- Exact mass: 17.0265
- Mol weight: 17.03

[Efficacy]
- Pharmaceutic aid (solvent, source of ammonia)

[Classification]
- Risk category of Japanese OTC drugs > Third-class OTC drugs > Inorganic and organic chemicals > Ammonia solution, strong

[Comment]
- Same as: C00014

[Cross-references]
- CAS: 7664-41-7
- PubChem: 17397073
- ChEBI: 16134
- PDB-CCD: NH2[PDBj] NH3[PDBj]
- LigandBox: D02916
- NIKKAJI: J3.748F
